# Deleted entry
EC 4.1.1.10
Class: Lyases > Carbon-carbon lyases > Carboxy-lyases

Comment
* Deleted entry: aminomalonate decarboxylase. Now included with EC 4.1.1.12, aspartate 4-decarboxylase

History
* EC 4.1.1.10 created 1961, deleted 1972
